MNXR159793: NOS

Reaction: 4 nitric oxide + 6 NADP(+) + 4 L-citrulline + 6 H2O = 7 O2 + 6 NADPH + 4 L-arginine
Not balanced or not checked.
Compounds:
- nitric oxide (MNXM1107902; chebi:16480), NO, charge 0, SMILES [N]=O
- NADP(+) (MNXM5; chebi:58349), C21H25N7O17P3, charge -3, SMILES NC(=O)C1=CC=C[N+]([C@@H]2O[C@H](COP(=O)([O-])OP(=O)([O-])OC[C@H]3O[C@@H](N4C=NC5=C4N=CN=C5N)[C@H](OP(=O)([O-])[O-])[C@@H]3O)[C@@H](O)[C@H]2O)=C1
- L-citrulline (MNXM732471; chebi:57743), C6H13N3O3, charge 0, SMILES NC(=O)NCCC[C@H]([NH3+])C(=O)[O-]
- H2O (WATER; mnx:WATER), H2O, charge 0, SMILES [H]O[H]
- O2 (MNXM735438; chebi:15379), O2, charge 0, SMILES O=O
- NADPH (MNXM738702; chebi:57783), C21H26N7O17P3, charge -4, SMILES NC(=O)C1=CN([C@@H]2O[C@H](COP(=O)([O-])OP(=O)([O-])OC[C@H]3O[C@@H](N4C=NC5=C4N=CN=C5N)[C@H](OP(=O)([O-])[O-])[C@@H]3O)[C@@H](O)[C@H]2O)C=CC1
- L-arginine (MNXM739527; chebi:32682), C6H15N4O2, charge 1, SMILES NC(=[NH2+])NCCC[C@H]([NH3+])C(=O)[O-]

The same reaction in each source database:
- BiGG NOS_1 (NOS): 2 L-Citrulline + 3 H2O H2O + 3 Nicotinamide adenine dinucleotide phosphate + 2 Nitric oxide = 2 L-Arginine + H+ + 3 Nicotinamide adenine dinucleotide phosphate - reduced + 3.5 O2 O2
